MNXR186376: acetyl-CoA C-acyltransferase

Reaction: acetyl-CoA (MNXM1104266) + 5-carboxy-2-methyl-3-oxopentanoyl-CoA (MNXM819099) = CoA (MNXM727276) + 7-carboxy-4-methyl-3,5-dioxoheptanoyl-CoA (MNXM819098)
Mass and charge balanced.
Compounds:
- acetyl-CoA (MNXM1104266; chebi:57288), C23H34N7O17P3S, charge -4, SMILES CC(=O)SCCNC(=O)CCNC(=O)[C@H](O)C(C)(C)COP(=O)([O-])OP(=O)([O-])OC[C@H]1O[C@@H](N2C=NC3=C2N=CN=C3N)[C@H](O)[C@@H]1OP(=O)([O-])[O-]
- 5-carboxy-2-methyl-3-oxopentanoyl-CoA (MNXM819099; metacycM:CPD-21420), C28H39N7O20P3S, charge -5, SMILES CC(C(=O)CCC(=O)[O-])C(=O)SCCNC(=O)CCNC(=O)[C@H](O)C(C)(C)COP(=O)([O-])OP(=O)([O-])OC[C@H]1O[C@@H](N2C=NC3=C2N=CN=C3N)[C@H](O)[C@@H]1OP(=O)([O-])[O-]
- CoA (MNXM727276; chebi:57287), C21H32N7O16P3S, charge -4, SMILES CC(C)(COP(=O)([O-])OP(=O)([O-])OC[C@H]1O[C@@H](N2C=NC3=C2N=CN=C3N)[C@H](O)[C@@H]1OP(=O)([O-])[O-])[C@@H](O)C(=O)NCCC(=O)NCCS
- 7-carboxy-4-methyl-3,5-dioxoheptanoyl-CoA (MNXM819098; metacycM:CPD-21419), C30H41N7O21P3S, charge -5, SMILES CC(C(=O)CCC(=O)[O-])C(=O)CC(=O)SCCNC(=O)CCNC(=O)[C@H](O)C(C)(C)COP(=O)([O-])OP(=O)([O-])OC[C@H]1O[C@@H](N2C=NC3=C2N=CN=C3N)[C@H](O)[C@@H]1OP(=O)([O-])[O-]
EC numbers: 2.3.1.16 (acetyl-CoA C-acyltransferase)

The same reaction in each source database:
- MetaCyc RXN-19804: 5-carboxy-2-methyl-3-oxopentanoyl-CoA + acetyl-CoA <= 7-carboxy-4-methyl-3,5-dioxoheptanoyl-CoA + coenzyme A
- ModelSEED rxn45581: Acetyl-CoA + 5-carboxy-2-methyl-3-oxopentanoyl-CoA = CoA + 7-carboxy-4-methyl-3,5-dioxoheptanoyl-CoA
